KLF5 (Kruppel-like factor 5 (intestinal))
Signalling relations curated in SPIKE. Organism: Homo sapiens.

Interacts with: NFKB1 (IP) [PMID 16713569]; UBC (IP) [PMID 17320083]; CREBBP (IP) [PMID 16713569]